Possible Homo sapiens genes, matched automatically to the figure's text: TGFB1, TGFBR2, TGFBR1, CD44, SRF

Caption: Summary diagram. Cartoon illustration of the pathways examined in this study. In the context of primary murine dermal fibroblasts, TGF-β/TGFβR-mediated signaling positively regulates α-SMA expression via p38MAPK instead of via Smad2/3 or ERK1/2. CD44 negatively regulates α-SMA expression by inhibiting actin polymerization, leading to more globular G-actin in the cytoplasm which binds and sequesters MRTF, preventing MRTF from entering the nucleus and binding to SRF. Activation of p38MAPK is required for up-regulation of α-SMA expression caused by either TGFβR signaling or knockdown of CD44.
Paper: CD44 inhibits α-SMA gene expression via a novel G-actin/MRTF-mediated pathway that intersects with TGFβR/p38MAPK signaling in murine skin fibroblasts. Yan Wang, et al. J Biol Chem. 2019 Aug 23;294(34):12779-12794. PMC6709637, F9
Pathway figure: Summary diagram
